MNXR103286: PSSA1 hs 18 1 20 4

Reaction: Pchol hs 18 1 20 4 + L-serine = Ps hs 18 1 20 4 + choline
Not balanced or not checked.

The same reaction in each source database:
- BiGG PSSA1_hs_18_1_20_4 (PSSA1 hs 18 1 20 4): L-Serine + Pchol hs 18 1 20 4[c] = Choline C5H14NO + Ps hs 18 1 20 4[c]
